MNXR157589: Galactolipid galactosyltransferase(20:5(5Z,8Z,11Z,14Z,17Z)/16:1(9Z))

Reaction: 1,2-Diacyl-sn-glycerol(16:1(9Z)/16:2(9Z,12Z)) (MNXM1091521) + Digalactosyl-diacylglycerol(20:5(5Z,8Z,11Z,14Z,17Z)/16:1(9Z)) (MNXM1092845) = 1,2-Diacyl-3-O-galactosyl-sn-glycerol(16:1(9Z)/16:2(9Z,12Z)) (MNXM1093367) + 1,2-Diacyl-3-O-galactosyl-sn-glycerol(20:5(5Z,8Z,11Z,14Z,17Z)/16:1(9Z)) (MNXM1093378)
Not balanced or not checked.

The same reaction in each source database:
- BiGG GGGT_EPA_HDE_10_h (Galactolipid galactosyltransferase(20:5(5Z,8Z,11Z,14Z,17Z)/16:1(9Z))): Digalactosyl-diacylglycerol(20:5(5Z,8Z,11Z,14Z,17Z)/16:1(9Z)) + 1,2-Diacyl-sn-glycerol(16:1(9Z)/16:2(9Z,12Z)) = 1,2-Diacyl-3-O-galactosyl-sn-glycerol(20:5(5Z,8Z,11Z,14Z,17Z)/16:1(9Z)) + 1,2-Diacyl-3-O-galactosyl-sn-glycerol(16:1(9Z)/16:2(9Z,12Z))
